Relations of Homo sapiens PGM5P2 in Comparative Toxicogenomics Database, through Pathway Commons

PGM5P2 is affected by N,N-diethyl-m-toluamide [PMID 28991164]; aflatoxin B1 [PMID 27153756]; cisplatin [PMID 27594783]; copper(II) sulfate [PMID 19549813]; dexamethasone [PMID 25047013]; fipronil [PMID 28991164]; propofol [PMID 35238236]; sodium arsenite [PMID 34032870]; valproic acid [PMID 29154799].